Activation of cGAS–STING signaling pathway in autoimmune diseases, neurological diseases, and visceral inflammations
cGAS–STING, an important signaling pathway in diseases and their therapy. Qijie Li, et al. MedComm (2020). 2024 Apr;5(4). PMC10960729, F6

Activation of cGAS–STING signaling pathway in autoimmune diseases, neurological diseases, and visceral inflammations. Mutations in nucleases such as TREX1 (Three‐prime repair exonuclease), DNaseII (Deoxyribonuclease II), and RNaseH2 (Ribonuclease H2) lead to accumulation and exposure of self‐DNA in the cytoplasm, resulting in autoimmune diseases such as AGS (Aicardi‐Goutières syndrome), SLE (systemic lupus erythematosus), FLE (familial lupus erythematosus), and RVCL (retinal vasculopathy with cerebral leukodystrophy) (bottom left). Similarly, the activation of cGAS–STING signaling pathway in different causes leads to neurological diseases (top left), such as AGS, amyotrophic lateral sclerosis (ALS), multiple sclerosis (MS), ataxia‐telangiectasia (A‐T), Alzheimer's disease (AD), Parkinson's disease (PD), Huntington's disease (HD), and visceral inflammations (right), such as inflammation in the heart, lung, liver, kidney, and intestinal tract. ALD, alcoholic liver disease; COPD, chronic obstructive pulmonary disease; NAFLD, nonalcoholic fatty liver disease; PF, pulmonary fibrosis

Candidate Homo sapiens genes, from OCR of the figure and alias matching: TREX1, C9orf72, HLA-DRB1, ATM, COPD, DNASE2
